Organism: Helicobacter pylori (strain ATCC 700392 / 26695) (Campylobacter pylori)

Member: Phosphoethanolamine transferase EptA, gene eptA (HP_0022), UniProt O24867, EC 2.7.-.-
  Location: Cell inner membrane; Multi-pass membrane protein
  Function: Probably catalyzes the addition of a phosphoethanolamine moiety to the dephosphorylated 1-position of the disaccharide backbone of lipid A. Lipid A that is 1-phosphorylated is not a substrate for this enzyme.
  Evidence for the pathway: curator inference (PMID:15489235)
Member: Bifunctional protein GlmU, gene glmU (HP_0683), UniProt O25393, EC 2.7.7.23, 2.3.1.157
  alpha-D-glucosamine 1-phosphate + acetyl-CoA = N-acetyl-alpha-D-glucosamine 1-phosphate + CoA + H(+) [RHEA:13725]
  N-acetyl-alpha-D-glucosamine 1-phosphate + UTP + H(+) = UDP-N-acetyl-alpha-D-glucosamine + diphosphate [RHEA:13509]
  Cofactors: Mg(2+)
  Location: Cytoplasm
  Evidence for the pathway: by sequence model
Member: Lipid-A-disaccharide synthase, gene lpxB (HP_0867), UniProt O25537, EC 2.4.1.182
  a lipid X + a UDP-2-N,3-O-bis[(3R)-3-hydroxyacyl]-alpha-D-glucosamine = a lipid A disaccharide + UDP + H(+) [RHEA:67828]
  Function: Condensation of UDP-2,3-diacylglucosamine and 2,3-diacylglucosamine-1-phosphate to form lipid A disaccharide, a precursor of lipid A, a phosphorylated glycolipid that anchors the lipopolysaccharide to the outer membrane of the cell.
Member: UDP-3-O-acylglucosamine N-acyltransferase, gene lpxD (HP_0196), UniProt O24991, EC 2.3.1.191
  a UDP-3-O-[(3R)-3-hydroxyacyl]-alpha-D-glucosamine + a (3R)-hydroxyacyl-[ACP] = a UDP-2-N,3-O-bis[(3R)-3-hydroxyacyl]-alpha-D-glucosamine + holo-[ACP] + H(+) [RHEA:53836]
  Function: Catalyzes the N-acylation of UDP-3-O-acylglucosamine using 3-hydroxyacyl-ACP as the acyl donor. Is involved in the biosynthesis of lipid A, a phosphorylated glycolipid that anchors the lipopolysaccharide to the outer membrane of the cell.
  Evidence for the pathway: by sequence model
Member: Lipid A 1-phosphatase, gene lpxE (HP_0021), UniProt O24866, EC 3.1.-.-
  Location: Cell inner membrane; Multi-pass membrane protein
  Function: Removes the 1-phosphate group from tetra- and probably hexaacylated lipid A species, has no requirement for the Kdo moiety of lipid A (PubMed:15489235). Has no 4'-phosphatase activity (PubMed:15489235, PubMed:16740959). Has no activity on phospholipids (phosphatidylglycerol, phosphatidylethanolamine or cardiolipin). This enzyme has to act before EptA can attach phosphoethanolamine to the 1-position of lipid A (PubMed:16740959). Absence of the 1-phosphate group renders the bacteria partially resistant to host-derived cationic antimicrobial peptides (CAMP), allowing it to camouflage itself from the host innate immune response, and plays a role in the long-term colonization of the host's stomach (By similarity).
  Evidence for the pathway: curator inference (PMID:16740959)

Pathway: LPS lipid A biosynthesis (bacterial outer membrane biogenesis) in Helicobacter pylori (strain ATCC 700392 / 26695) (Campylobacter pylori).
